One subsystem of OptFlux repository model iFap484, a genome-scale metabolic model of Faecalibacterium prausnitzii: 20 reactions and 3 genes.

reaction | equation | compartment | EC | gene rule | PMID
3-ketoacyl-CoA thiolase | Coenzyme A_C21H36N7O16P3S + 3-Oxohexanoyl-CoA_C27H44N7O18P3S -> Acetyl-CoA_C23H38N7O17P3S + Butanoyl-CoA_C25H42N7O17P3S | cytosol | - | FAEPRAA2165_01578 | -
acyl-CoA dehydrogenase (butanoyl-CoA) | Flavin adenine dinucleotide oxidized_C27H33N9O15P2 + Butanoyl-CoA_C25H42N7O17P3S <-> Flavin adenine dinucleotide reduced_C27H35N9O15P2 + Crotonoyl-CoA_C25H40N7O17P3S | cytosol | 1.3.3.6, 1.3.8.1, 1.3.8.7 | FAEPRAA2165_01581 | -
3-ketoacyl-CoA thiolase | Coenzyme A_C21H36N7O16P3S + Acetoacetyl-CoA_C25H40N7O18P3S -> 2 Acetyl-CoA_C23H38N7O17P3S | cytosol | 2.3.1.9 | FAEPRAA2165_01578 | -
fatty-acid-CoA ligase (decanoate transport via vectoral Co-A coupling) | ATP_C10H16N5O13P3 [cytosol] + H+ [extraorganism] + Coenzyme A_C21H36N7O16P3S [cytosol] + Decanoate (n-C10:0)_C10H20O2 [extraorganism] -> H+ [cytosol] + Diphosphate_H4O7P2 [cytosol] + AMP_C10H14N5O7P [cytosol] + Decanoyl-CoA (n-C10:0CoA)_C31H54N7O17P3S [cytosol] | several | - | FAEPRAA2165_01215 | -
acyl-CoA dehydrogenase (decanoyl-CoA) | Flavin adenine dinucleotide oxidized_C27H33N9O15P2 + Decanoyl-CoA (n-C10:0CoA)_C31H54N7O17P3S <-> Flavin adenine dinucleotide reduced_C27H35N9O15P2 + trans-Dec-2-enoyl-CoA_C31H52N7O17P3S | cytosol | 1.3.99.3 | FAEPRAA2165_01581 | -
fatty-acid-CoA ligase (dodecanoate transport via vectoral Co-A coupling) | ATP_C10H16N5O13P3 [cytosol] + H+ [extraorganism] + Coenzyme A_C21H36N7O16P3S [cytosol] + Dodecanoate (n-C12:0)_C12H24O2 [extraorganism] -> H+ [cytosol] + Diphosphate_H4O7P2 [cytosol] + AMP_C10H14N5O7P [cytosol] + Dodecanoyl-CoA (n-C12:0CoA)_C33H58N7O17P3S [cytosol] | several | - | FAEPRAA2165_01215 | -
acyl-CoA dehydrogenase (dodecanoyl-CoA) | Flavin adenine dinucleotide oxidized_C27H33N9O15P2 + Dodecanoyl-CoA (n-C12:0CoA)_C33H58N7O17P3S <-> Flavin adenine dinucleotide reduced_C27H35N9O15P2 + trans-Dodec-2-enoyl-CoA_C33H56N7O17P3S | cytosol | 1.3.3.6, 1.3.8.7, 1.3.8.8 | FAEPRAA2165_01581 | -
fatty-acid-CoA ligase (tetradecanoate transport via vectoral Co-A coupling) | ATP_C10H16N5O13P3 [cytosol] + H+ [extraorganism] + Coenzyme A_C21H36N7O16P3S [cytosol] + tetradecanoate (n-C14:0)_C14H28O2 [extraorganism] -> H+ [cytosol] + Diphosphate_H4O7P2 [cytosol] + AMP_C10H14N5O7P [cytosol] + Tetradecanoyl-CoA (n-C14:0CoA)_C35H62N7O17P3S [cytosol] | several | - | FAEPRAA2165_01215 | -
acyl-CoA dehydrogenase (tetradecanoyl-CoA) | Flavin adenine dinucleotide oxidized_C27H33N9O15P2 + Tetradecanoyl-CoA (n-C14:0CoA)_C35H62N7O17P3S <-> Flavin adenine dinucleotide reduced_C27H35N9O15P2 + trans-Tetradec-2-enoyl-CoA_C35H60N7O17P3S | cytosol | 1.3.3.6, 1.3.8.7, 1.3.8.8 | FAEPRAA2165_01581 | -
fatty-acid-CoA ligase (tetradecenoate transport via vectoral Co-A coupling) | ATP_C10H16N5O13P3 [cytosol] + H+ [extraorganism] + Coenzyme A_C21H36N7O16P3S [cytosol] + tetradecenoate (n-C14:1)_C14H25O2 [extraorganism] -> H+ [cytosol] + Diphosphate_H4O7P2 [cytosol] + AMP_C10H14N5O7P [cytosol] + Tetradecenoyl-CoA (n-C14:1CoA)_C35H56N7O17P3S [cytosol] | several | - | FAEPRAA2165_01215 | -
fatty-acid-CoA ligase (hexadecanoate transport via vectoral Co-A coupling) | ATP_C10H16N5O13P3 [cytosol] + H+ [extraorganism] + Coenzyme A_C21H36N7O16P3S [cytosol] + Hexadecanoate (n-C16:0)_C16H32O2 [extraorganism] -> H+ [cytosol] + Diphosphate_H4O7P2 [cytosol] + AMP_C10H14N5O7P [cytosol] + Palmitoyl-CoA (n-C16:0CoA)_C37H66N7O17P3S [cytosol] | several | - | FAEPRAA2165_01215 | -
acyl-CoA dehydrogenase (hexadecanoyl-CoA) | Flavin adenine dinucleotide oxidized_C27H33N9O15P2 + Palmitoyl-CoA (n-C16:0CoA)_C37H66N7O17P3S <-> Flavin adenine dinucleotide reduced_C27H35N9O15P2 + trans-Hexadec-2-enoyl-CoA_C37H64N7O17P3S | cytosol | 1.3.3.6, 1.3.8.7, 1.3.8.8 | FAEPRAA2165_01581 | -
fatty-acid-CoA ligase (hexadecenoate transport via vectoral Co-A coupling) | ATP_C10H16N5O13P3 [cytosol] + H+ [extraorganism] + Coenzyme A_C21H36N7O16P3S [cytosol] + Hexadecenoate (n-C16:1)_C16H29O2 [extraorganism] -> H+ [cytosol] + Diphosphate_H4O7P2 [cytosol] + AMP_C10H14N5O7P [cytosol] + Hexadecenoyl-CoA (n-C16:1CoA)_C37H60N7O17P3S [cytosol] | several | - | FAEPRAA2165_01215 | -
fatty-acid-CoA ligase (octadecanoate transport via vectoral Co-A coupling) | ATP_C10H16N5O13P3 [cytosol] + H+ [extraorganism] + Coenzyme A_C21H36N7O16P3S [cytosol] + octadecanoate (n-C18:0)_C18H36O2 [extraorganism] -> H+ [cytosol] + Diphosphate_H4O7P2 [cytosol] + AMP_C10H14N5O7P [cytosol] + Stearoyl-CoA (n-C18:0CoA)_C39H70N7O17P3S [cytosol] | several | - | FAEPRAA2165_01215 | -
acyl-CoA dehydrogenase (octadecanoyl-CoA) | Flavin adenine dinucleotide oxidized_C27H33N9O15P2 + Stearoyl-CoA (n-C18:0CoA)_C39H70N7O17P3S <-> Flavin adenine dinucleotide reduced_C27H35N9O15P2 + trans-Octadec-2-enoyl-CoA_C39H64N7O17P3S | cytosol | - | FAEPRAA2165_01581 | -
fatty-acid-CoA ligase (octadecenoate transport via vectoral Co-A coupling) | ATP_C10H16N5O13P3 [cytosol] + H+ [extraorganism] + Coenzyme A_C21H36N7O16P3S [cytosol] + octadecenoate (n-C18:1)_C18H33O2 [extraorganism] -> H+ [cytosol] + Diphosphate_H4O7P2 [cytosol] + AMP_C10H14N5O7P [cytosol] + Octadecenoyl-CoA (n-C18:1CoA)_C39H64N7O17P3S [cytosol] | several | - | FAEPRAA2165_01215 | -
fatty-acid-CoA ligase (hexanoate transport via vectoral Co-A coupling) | ATP_C10H16N5O13P3 [cytosol] + H+ [extraorganism] + Coenzyme A_C21H36N7O16P3S [cytosol] + Hexanoate (n-C6:0)_C6H12O2 [extraorganism] -> H+ [cytosol] + Diphosphate_H4O7P2 [cytosol] + AMP_C10H14N5O7P [cytosol] + Hexanoyl-CoA (n-C6:0CoA)_C27H46N7O17P3S [cytosol] | several | - | FAEPRAA2165_01215 | -
acyl-CoA dehydrogenase (hexanoyl-CoA) | Flavin adenine dinucleotide oxidized_C27H33N9O15P2 + Hexanoyl-CoA (n-C6:0CoA)_C27H46N7O17P3S <-> Flavin adenine dinucleotide reduced_C27H35N9O15P2 + trans-Hex-2-enoyl-CoA_C27H44N7O17P3S | cytosol | 1.3.99.3 | FAEPRAA2165_01581 | -
fatty-acid-CoA ligase (octanoate transport via vectoral Co-A coupling) | ATP_C10H16N5O13P3 [cytosol] + H+ [extraorganism] + Coenzyme A_C21H36N7O16P3S [cytosol] + octanoate (n-C8:0)_C8H16O2 [extraorganism] -> H+ [cytosol] + Diphosphate_H4O7P2 [cytosol] + AMP_C10H14N5O7P [cytosol] + Octanoyl-CoA (n-C8:0CoA)_C29H50N7O17P3S [cytosol] | several | - | FAEPRAA2165_01215 | -
acyl-CoA dehydrogenase (octanoyl-CoA) | Flavin adenine dinucleotide oxidized_C27H33N9O15P2 + Octanoyl-CoA (n-C8:0CoA)_C29H50N7O17P3S <-> Flavin adenine dinucleotide reduced_C27H35N9O15P2 + trans-Oct-2-enoyl-CoA_C29H48N7O17P3S | cytosol | 1.3.3.6, 1.3.8.7, 1.3.8.8 | FAEPRAA2165_01581 | -

Subsystem: Membrane Lipid Metabolism